References for The Syncytin (Syncytin) Family (TC 1.G.9)

Apellaniz B., Huarte N., Largo E. and Nieva JL. (2014). The three lives of viral fusion peptides. Chem Phys Lipids. 181:40-55.
Blond, J.L., D. Lavillette, V. Cheynet, O. Bouton, G. Oriol, S. Chapel-Fernandes, B. Mandrand, F. Mallet, and F.L. Cosset. (2000). An envelope glycoprotein of the human endogenous retrovirus HERV-W is expressed in the human placenta and fuses cells expressing the type D mammalian retrovirus receptor. J. Virol. 74: 3321-3329.
Blond, J.L., F. Besème, L. Duret, O. Bouton, F. Bedin, H. Perron, B. Mandrand, and F. Mallet. (1999). Molecular characterization and placental expression of HERV-W, a new human endogenous retrovirus family. J. Virol. 73: 1175-1185.
Bui, S., J. Dancourt, and G. Lavieu. (2023). Virus-Free Method to Control and Enhance Extracellular Vesicle Cargo Loading and Delivery. ACS Appl Bio Mater 6: 1081-1091.
Cui, L., H. Wang, X. Lu, R. Wang, R. Zheng, Y. Li, X. Yang, W.T. Jia, Y. Zhao, Y. Wang, H. Wang, Y.L. Wang, C. Zhu, H.Y. Lin, and H. Wang. (2016). Effects of individually silenced N-glycosylation sites and non-synonymous single-nucleotide polymorphisms on the fusogenic function of human syncytin-2. Cell Adh Migr 10: 39-55.
Dunk, C.E., A. Gellhaus, S. Drewlo, D. Baczyk, A.J. Pötgens, E. Winterhager, J.C. Kingdom, and S.J. Lye. (2012). The molecular role of connexin 43 in human trophoblast cell fusion. Biol Reprod 86: 115.
Hernández, J.M. and B. Podbilewicz. (2017). The hallmarks of cell-cell fusion. Development 144: 4481-4495.
Lavillette, D., M. Marin, A. Ruggieri, F. Mallet, F.L. Cosset, and D. Kabat. (2002). The envelope glycoprotein of human endogenous retrovirus type W uses a divergent family of amino acid transporters/cell surface receptors. J. Virol. 76: 6442-6452.
Mi, S., X. Lee, X. Li, G.M. Veldman, H. Finnerty, L. Racie, E. LaVallie, X.Y. Tang, P. Edouard, S. Howes, J.C. Keith, Jr, and J.M. McCoy. (2000). Syncytin is a captive retroviral envelope protein involved in human placental morphogenesis. Nature 403: 785-789.
Mousseau, G., N. Préault, S. Souquere, C. Bireau, P. Cassonnet, A. Bacquin, L. Beck, G. Pierron, Y. Jacob, A. Dupressoir, and T. Heidmann. (2024). Sodium-dependent phosphate transporter PiT1/SLC20A1 as the receptor for the endogenous retroviral envelope syncytin-B involved in mouse placenta formation. J. Virol. 98: e0091524.
Soygur, B. and L. Sati. (2016). The role of syncytins in human reproduction and reproductive organ cancers. Reproduction 152: R167-178.
Štafl, K., M. Trávníček, A. Janovská, D. Kučerová, &.#.3.1.7.;. Pecnová, Z. Yang, V. Stepanec, L. Jech, M.S. Salker, J. Hejnar, and K. Trejbalová. (2024). Receptor usage of Syncytin-1: ASCT2, but not ASCT1, is a functional receptor and effector of cell fusion in the human placenta. Proc. Natl. Acad. Sci. USA 121: e2407519121.
Štafl, K., M. Trávníček, D. Kučerová, &.#.3.1.7.;. Pecnová, V. Krchlíková, E. Gáliková, V. Stepanets, J. Hejnar, and K. Trejbalová. (2021). Heterologous avian system for quantitative analysis of Syncytin-1 interaction with ASCT2 receptor. Retrovirology 18: 15.
Sugimoto, J., M. Sugimoto, H. Bernstein, Y. Jinno, and D. Schust. (2013). A novel human endogenous retroviral protein inhibits cell-cell fusion. Sci Rep 3: 1462.